ZDB-PUB-181127-56 myoblast fusion
GO-CAM causal activity model. Organism: Danio rerio.
Gene products: jam2a, jam3b, mymk

Steps, upstream to downstream:
1. activity of jam2a [PMID 30467785]
   is causally upstream of or within, positive effect (+) step 2 (myoblast fusion) [PMID 30467785]

2. myoblast fusion
   part of: skeletal muscle tissue development [PMID 30467785]

3. activity of jam3b [PMID 30467785]
   is causally upstream of or within, positive effect (+) step 4 (myoblast fusion) [PMID 30467785]

4. myoblast fusion
   part of: skeletal muscle tissue development [PMID 30467785]

5. activity of mymk [PMID 30467785]
   is causally upstream of or within, positive effect (+) step 6 (myoblast fusion) [PMID 30467785]

6. myoblast fusion
   part of: skeletal muscle tissue development [PMID 30467785]

7. activity of mymk [PMID 30467785]
   is causally upstream of or within, positive effect (+) step 8 (myoblast fusion) [PMID 30467785]

8. myoblast fusion
   part of: skeletal muscle tissue growth [PMID 30467785]